Familial Hemophagocytic Lymphocytosis
Organism: Homo sapiens
Source: DisGeNet, disease

Members (4):
- PRF1, STX11, STXBP2, UNC13D